hsa-miR-21-3p
Homo sapiens, DIANA-TarBase

Experimentally supported targets (387):
EIF2AK4, ARF5, SLC66A2, POFUT1, RBM5, TMEM131L, RLIM, HLA-DPA1, CPEB2, DLGAP4, HADHB, TPR, COPA, PHGDH, EXOC4, MGAT2, OGA, RGS3, ZBTB7A, ITGAE, ADAM10, RICTOR, TSC2, TMEM127, HEATR5B,
APLP2, WBP2, RPN1, PPP1R15B, MCM7, PITRM1, NRP2, WSB2, EEF1A1, SMYD3, ZC3H12C, LDHB, CLIC5, VPS26C, WWP2, LRFN3, MAT2A, MARCKS, BCAT2, SLC1A5, SON, MKRN2, FZD4, FHOD1, ATP6AP1,
ARFGEF3, GLRX5, SCN8A, INO80D, TSR1, GCN1, FAM120A, DNPEP, FN1, S1PR1, PIEZO1, UCK2, H2AZ1, NCOA3, LARP1, DHCR24, WBP1, MAX, KDM5C, RTL10, APBB2, PTPRF, TP53, MORC3, CSGALNACT1,
INSIG1, PREPL, MEF2A, DCTN5, REPIN1, PAFAH1B2, HACL2, RAD54L, STXBP1, PGAP1, NR5A1, WASF2, ARF3, FAM20C, HCFC1, IQGAP1, KLHDC3, AHCYL1, ZNF862, TM7SF3, PSMD4, MCL1, FRMD4A, CTDSP2, BARD1,
CLDN11, PBK, PTGES3, YBX1, ZMYM2, NES, COP1, RNF44, CEBPB, TASOR, PCNX3, ZC3H7B, HDGF, PSMD7, SGK1, CLEC14A, VAMP5, WNT5A, SRSF6, RAPH1, SLC25A3, ARHGEF12, PLS3, RRBP1, CRK,
HTR1B, LGALS8, EFTUD2, SPRYD3, HUWE1, PNMA1, CACNA1H, ETF1, ZNF462, AHNAK, MOSPD1, SLC35F6, CELF1, TPT1, NFYB, ARID4B, NSUN2, ATP6V1E1, NCKAP1, DHX29, USP34, TRIP12, ANPEP, SDC4, MLX,
EEF2K, PREP, HSPG2, LRRC8C, SRSF2, UBXN6, HYPK, CNIH1, PKM, TNFRSF21, EIF4G3, CDH5, IVNS1ABP, EIF5B, KDR, PIGU, EXT1, PDIA6, FAM78A, ENTPD4, CHIC2, PRPF8, KCTD12, GIMAP6, NEK7,
ARHGEF2, UPF2, MAP3K7, DENND4A, DDX17, ATF7IP2, JADE3, WIPI1, TLNRD1, FOSL2, CLUH, SZT2, NRP1, ATP5F1B, SRPX, PREX2, ATP6V0E2, STRAP, KDELR2, BICD2, CDC42, DDX5, UGCG, BMP6, CNN3,
RP4-758J18.2, TRAPPC10, PRRC1, ITGA6, CLINT1, HAS2, EPAS1, CDC27, AKIRIN2, YWHAG, RRS1, DICER1, FAM174B, MAP3K11, PHC3, FASTKD4, XKR6, PM20D2, PTPN14, FURIN, USP37, FBXW5, NSD1, TCIRG1, IPO9,
PTP4A1, DOCK10, RSPRY1, SH3BP5L, IER5, GTF2A1, HSPA12B, NEK9, PNO1, NUP98, WNK1, TNFAIP1, EXTL3, TCF7L2, UQCRH, LRRC47, HNRNPF, ITGA2, FLNB, DCUN1D4, BCAR1, H4C5, HACD3, SLC27A4, PHB2,
NSDHL, RETREG2, RHOBTB1, ADH5, UXT, TBC1D16, MNT, SEC61A1, ARL6IP5, HELB, DGKZ, ESYT1, TRIP11, LARP4, TPST2, MAVS, SERINC1, RRAGA, MAP1B, HECTD1, GARS1, CS, PGRMC2, ECM2, VAMP2,
SEL1L, SRSF3, RNASEH1P1, NBEAL2, RC3H2, RNMT, POU2F1, PCDHGB5, CHST14, DCP1A, MAP4K4, SEPHS2, TSPAN14, NFIB, ZMIZ1, DPYSL3, HBS1L, KMT2A, MED1, NSD2, BZW1, MARF1, SOD2, OXA1L, NOL6,
SUPT5H, REEP5, DAG1, MFNG, NFIC, EHMT1, ABCC1, VCP, ATP2A2, MTSS2, TNPO1, ATXN2L, UBFD1, ACO2, IMPDH2, CLN8, NRIP1, ATPAF1, UBAP2L, PPT1, ELMO1, BZW2, SEPTIN2, ITPR3, PDGFRA,
NRARP, TRAM2, RRAS, CAPRIN1, MTUS1, USP33, MKNK2, ARHGAP29, NTN4, FOXP1, CDK17, BSG, VWF, LUC7L3, GNL3L, PSMD2, FAM13B, BTF3, PEF1, AREL1, RPS6KC1, SH3GLB1, E2F7, PTPN11, FBXW2,
TSPAN3, GLUL, NDST2, CADM1, RAB3B, FSCN1, TRIM28, KCTD2, TXNRD1, RAPGEF2, GSDMD, CREBL2, SLC35B1, GNB1, RFT1, STAT3, SRSF1, ZFP41, AMMECR1L, JUN, SELENOW, LPAR1, ACTR1A, MMP2, ISG20L2,
ABRACL, GALK1, UBE2H, ST3GAL2, RREB1, CDCA7, HSPA8, RAN, EPN2, ZNF207, SNRPD2, RAI14
